Pathway figure: Simplified model of the tuberous sclerosis complex signaling pathway
Paper: Mammalian Target of Rapamycin Signaling and Autophagy. Jane Yu, et al. Proc Am Thorac Soc. 2010 Feb 15;7(1):48-53. PMC3137149, F1
Text mining of the figure suggests these Homo sapiens genes: TSC1, TSC2, RHEB, DEPTOR, MTOR

Caption: Simplified model of the tuberous sclerosis complex signaling pathway. Tuberin and hamartin physically interact and function as a heterodimeric complex to inhibit the mammalian target of rapamycin (mTOR) complex 1 (TORC1), which includes mTOR, Raptor, mLST8, PRAS40, and DEPTOR. TORC1 integrates mitogenic signals and nutrient availability with protein synthesis via substrates including p70 S6 kinase (S6K). Tuberin inhibits TORC1 via the Ras homologue Rheb, which is a key target of tuberin's highly conserved guanosine triphosphatase activating protein (GAP) domain. Tuberin stimulates the conversion of Rheb–guanosine triphosphate (active) to Rheb–guanosine diphosphate (inactive), thereby inhibiting TORC1.
